Organism: Pseudomonas aeruginosa PAO1
Location: Cytoplasmic

Protein: quorum threshold expression element, QteE (qteE, PA2593)